galbonolide A, galbonolide B biosynthetic gene cluster from Streptomyces violaceusniger AgN23 (MIBiG BGC0002851)

Organism: Streptomyces violaceusniger AgN23 (NCBI taxon 1188315)
Biosynthetic class: PKS, Type I (ketide length 14)
Locus: CP007153.2, positions 464131-475816. Evidence linking the locus to the compound: Knock-out studies [doi:10.1101/2024.01.20.576418]; Homology-based prediction [doi:10.1094/PHYTOFR-11-22-0131-R]
Locus: CP007153.2, positions 2862274-2866395. Evidence linking the locus to the compound: Homology-based prediction [doi:10.1101/2024.01.20.576418]
Annotation: completeness complete, quality high, entry pending.

Compounds
- galbonolide A: also called rustmicin; C21H32O6, 380.5000 Da; class Macrocyclic polyketide; SMILES CC[C@H]1/C(=C/C(=C)C[C@@H](/C=C(/CC(C(=O)[C@H](C(=O)O1)C)(CO)O)\OC)C)/C; bioactivity: antifungal at 0.1 µg/mL, herbicidal; structure evidence: NMR [url:https://www.jstage.jst.go.jp/article/antibiotics1968/39/12/39_12_1760/_pdf/-char/en]
- galbonolide B: also called 7E, 9, 14S)-14-ethyl-5-hydroxy-5-(hydroxymethyl)-3, 9S, (3R, 12E, 7, 13-tetramethyl-11-methylidene-1-oxacyclotetradeca-7, 4-dione, 12-diene-2; C21H32O5, 364.5000 Da; class Macrocyclic polyketide; SMILES CC[C@H]1/C(=C/C(=C)C[C@@H](/C=C(/CC(C(=O)[C@H](C(=O)O1)C)(CO)O)\C)C)/C; bioactivity: antifungal at 3.0 µg/mL; structure evidence: NMR [url:https://www.jstage.jst.go.jp/article/antibiotics1968/39/12/39_12_1760/_pdf/-char/en]

The first Locus correspond to core genes of galbonolide biosynthesis. The second locus correspond to the biosynthesis of galbonolide A precurssor (methoxymalonyl-CoA).

Genes, in cluster order
- AS97_20280 (AJZ84269.1; 98 aa, - strand): acyl carrier protein. predicted role: biosynthetic, additional; domain order PP-binding
- AS97_41295 (QTI87461.1; 369 aa, - strand): Rieske (2Fe-2S) protein
- AS97_20295 (AJZ84270.1; 486 aa, - strand): cytochrome P450. predicted role: biosynthetic, additional; domains p450
- AS97_20300 (AJZ86980.1; 339 aa, - strand): hypothetical protein. predicted role: biosynthetic; domains ksIII
- AS97_41300 (QTI87462.1; 2036 aa, - strand): SDR family oxidoreductase. predicted role: biosynthetic, additional; domain order PKS_KS(Hybrid-KS) - PKS_KR
- AS97_41305 (QTI87463.1; 502 aa, - strand): acyltransferase domain-containing protein. predicted role: biosynthetic, additional; domain order PKS_AT - PP-binding

References: doi:10.1101/2024.01.20.576418, doi:10.1094/PHYTOFR-11-22-0131-R, url:https://www.jstage.jst.go.jp/article/antibiotics1968/39/12/39_12_1760/_pdf/-char/en, doi:10.7164/antibiotics.39.1760